RHEA:14881: asparagusate reductase

Enzyme classification: EC 1.8.1.11, asparagusate reductase
Equation: 3-sulfanyl-2-(sulfanylmethyl)propanoate + NAD(+) = asparagusate + NADH + H(+)
Left side:
- 3-sulfanyl-2-(sulfanylmethyl)propanoate [3-mercapto-2-mercaptomethylpropanoate(1−)]: CHEBI:58322; formula C4H7O2S2, charge -1; SMILES O=C([O-])C(CS)CS
- NAD(+) [NAD(1−)]: CHEBI:57540; formula C21H26N7O14P2, charge -1; SMILES NC(=O)c1ccc[n+]([C@@H]2O[C@H](COP(=O)([O-])OP(=O)([O-])OC[C@H]3O[C@@H](n4cnc5c(N)ncnc54)[C@H](O)[C@@H]3O)[C@@H](O)[C@H]2O)c1
Right side:
- asparagusate: CHEBI:13862; formula C4H5O2S2, charge -1; SMILES O=C([O-])C1CSSC1
- NADH [NADH(2−)]: CHEBI:57945; formula C21H27N7O14P2, charge -2; SMILES NC(=O)C1=CN([C@@H]2O[C@H](COP(=O)([O-])OP(=O)([O-])OC[C@H]3O[C@@H](n4cnc5c(N)ncnc54)[C@H](O)[C@@H]3O)[C@@H](O)[C@H]2O)C=CC1
- H(+) [hydron]: CHEBI:15378; formula H, charge 1; SMILES [H+]
Reaction SMILES (left to right): O=C([O-])C(CS)CS.NC(=O)C1=CC=C[N+]([C@@H]2O[C@H](COP(=O)([O-])OP(=O)([O-])OC[C@H]3O[C@@H](N4C=NC5=C4N=CN=C5N)[C@H](O)[C@@H]3O)[C@@H](O)[C@H]2O)=C1>>O=C([O-])C1CSSC1.NC(=O)C1=CN([C@@H]2O[C@H](COP(=O)([O-])OP(=O)([O-])OC[C@H]3O[C@@H](N4C=NC5=C4N=CN=C5N)[C@H](O)[C@@H]3O)[C@@H](O)[C@H]2O)C=CC1.[H+]
Status: approved, chemically balanced.
Gene Ontology function: GO:0050445 asparagusate reductase (NADH) activity
Cross-references: MetaCyc ASPARAGUSATE-REDUCTASE-NADH-RXN; KEGG R03761

Literature: PMID:180003, PMID:1125255
